Organism: Homo sapiens

Receptors in cell-cell communication lists:
ACKR3 (Atypical chemokine receptor 3): listed by MetaLinksDB; metabolite binding; score 280
ADORA1 (Adenosine receptor A1): listed by MetaLinksDB; metabolite binding; score 280
ADORA2A (Adenosine receptor A2a): listed by MetaLinksDB; metabolite binding; score 280
ADORA2B (Adenosine receptor A2b): listed by MetaLinksDB; metabolite binding; score 280
ADRA1A (Alpha-1A adrenergic receptor): listed by MetaLinksDB; metabolite binding; score 977; metabolite inhibition
ADRA1B (Alpha-1B adrenergic receptor): listed by MetaLinksDB; metabolite binding; score 814
ADRA1D (Alpha-1D adrenergic receptor): listed by MetaLinksDB; metabolite binding; score 814
ADRA2A (Alpha-2A adrenergic receptor): listed by MetaLinksDB; metabolite binding; score 890
ADRA2C (Alpha-2C adrenergic receptor): listed by MetaLinksDB; metabolite binding; score 647
ADRB1 (Beta-1 adrenergic receptor): listed by MetaLinksDB; metabolite binding; score 966; metabolite inhibition; metabolite activation
ADRB2 (Beta-2 adrenergic receptor): listed by MetaLinksDB; metabolite binding; score 944; metabolite inhibition; metabolite activation
ADRB3 (Beta-3 adrenergic receptor): listed by MetaLinksDB; metabolite binding; score 780; metabolite activation
AGTR1 (Type-1 angiotensin II receptor): listed by MetaLinksDB; metabolite binding; score 280
AGTR2 (Type-2 angiotensin II receptor): listed by MetaLinksDB; metabolite binding; score 280
APLNR (Apelin receptor): listed by MetaLinksDB; metabolite binding; score 280
AVPR1A (Vasopressin V1a receptor): listed by MetaLinksDB; metabolite binding; score 280
AVPR1B (Vasopressin V1b receptor): listed by MetaLinksDB; metabolite binding; score 280
AVPR2 (Vasopressin V2 receptor): listed by MetaLinksDB; metabolite binding; score 280
BDKRB1 (B1 bradykinin receptor): listed by MetaLinksDB; metabolite binding; score 280
BRS3 (Bombesin receptor subtype-3): listed by MetaLinksDB; metabolite binding; score 280
CCKAR (Cholecystokinin receptor type A): listed by MetaLinksDB; metabolite binding; score 280
CCKBR (Gastrin/cholecystokinin type B receptor): listed by MetaLinksDB; metabolite binding; score 280
CCR1 (C-C chemokine receptor type 1): listed by MetaLinksDB; metabolite binding; score 280
CCR3 (C-C chemokine receptor type 3): listed by MetaLinksDB; metabolite binding; score 280
CCR4 (C-C chemokine receptor type 4): listed by MetaLinksDB; metabolite binding; score 280
CCR5 (C-C chemokine receptor type 5): listed by MetaLinksDB; metabolite binding; score 280
CCR9 (C-C chemokine receptor type 9): listed by MetaLinksDB; metabolite binding; score 280
CHRM1 (Muscarinic acetylcholine receptor M1): listed by MetaLinksDB; metabolite binding; score 940; metabolite inhibition
CHRM2 (Muscarinic acetylcholine receptor M2): listed by MetaLinksDB; metabolite binding; score 940; metabolite inhibition
CHRM3 (Muscarinic acetylcholine receptor M3): listed by MetaLinksDB; metabolite binding; score 940; metabolite inhibition
CHRM4 (Muscarinic acetylcholine receptor M4): listed by MetaLinksDB; metabolite binding; score 940; metabolite inhibition
CHRM5 (Muscarinic acetylcholine receptor M5): listed by MetaLinksDB; metabolite binding; score 940; metabolite inhibition
CNR1 (Cannabinoid receptor 1): listed by MetaLinksDB; metabolite binding; score 864; metabolite activation
CNR2 (Cannabinoid receptor 2): listed by MetaLinksDB; metabolite binding; score 280
CXCR4 (C-X-C chemokine receptor type 4): listed by MetaLinksDB; metabolite binding; score 280
CXCR6 (C-X-C chemokine receptor type 6): listed by MetaLinksDB; metabolite binding; score 280
DRD2 (Dopamine receptor D2): listed by MetaLinksDB; metabolite binding; score 893
DRD3 (Dopamine receptor D3): listed by MetaLinksDB; metabolite binding; score 356
DRD4 (Dopamine receptor D4): listed by MetaLinksDB; metabolite binding; score 491
DRD5 (Dopamine receptor D5): listed by MetaLinksDB; metabolite binding; score 342
EDNRA (Endothelin-1 receptor): listed by MetaLinksDB; metabolite binding; score 280
EDNRB (Endothelin receptor type B): listed by MetaLinksDB; metabolite binding; score 280
FFAR4 (Free fatty acid receptor 4): listed by MetaLinksDB; metabolite binding; score 280
GALR1 (Galanin receptor type 1): listed by MetaLinksDB; metabolite binding; score 408
GALR2 (Galanin receptor type 2): listed by MetaLinksDB; metabolite binding; score 398
GALR3 (Galanin receptor type 3): listed by MetaLinksDB; metabolite binding; score 398
GHSR (Growth hormone secretagogue receptor type 1): listed by MetaLinksDB; metabolite binding; score 280
GNRHR (Gonadotropin-releasing hormone receptor): listed by MetaLinksDB; metabolite binding; score 280
GPR119 (Glucose-dependent insulinotropic receptor): listed by MetaLinksDB; metabolite binding; score 280
GPR12 (G protein-coupled receptor 12): listed by MetaLinksDB; metabolite binding; score 280
GPR135 (G protein-coupled receptor 135): listed by MetaLinksDB; metabolite binding; score 280
GPR139 (Probable G protein-coupled receptor 139): listed by MetaLinksDB; metabolite binding; score 280
GPR142 (G protein-coupled receptor 142): listed by MetaLinksDB; metabolite binding; score 280
GPR148 (Probable G protein-coupled receptor 148): listed by MetaLinksDB; metabolite binding; score 280
GPR150 (Probable G protein-coupled receptor 150): listed by MetaLinksDB; metabolite binding; score 280
GPR151 (G protein-coupled receptor 151): listed by MetaLinksDB; metabolite binding; score 280
GPR173 (Probable G protein-coupled receptor 173): listed by MetaLinksDB; metabolite binding; score 280
GPR176 (G protein-coupled receptor 176): listed by MetaLinksDB; metabolite binding; score 280
GPR19 (Probable G protein-coupled receptor 19): listed by MetaLinksDB; metabolite binding; score 280
GPR22 (G protein-coupled receptor 22): listed by MetaLinksDB; metabolite binding; score 280
GPR26 (G protein-coupled receptor 26): listed by MetaLinksDB; metabolite binding; score 280
GPR27 (Probable G protein-coupled receptor 27): listed by MetaLinksDB; metabolite binding; score 280
GPR3 (G protein-coupled receptor 3): listed by MetaLinksDB; metabolite binding; score 280
GPR37 (Prosaposin receptor GPR37): listed by MetaLinksDB; metabolite binding; score 280
GPR37L1 (G protein-coupled receptor 37-like 1): listed by MetaLinksDB; metabolite binding; score 280
GPR39 (G protein-coupled receptor 39): listed by MetaLinksDB; metabolite binding; score 353
GPR45 (Probable G protein-coupled receptor 45): listed by MetaLinksDB; metabolite binding; score 280
GPR52 (G protein-coupled receptor 52): listed by MetaLinksDB; metabolite binding; score 280
GPR6 (G protein-coupled receptor 6): listed by MetaLinksDB; metabolite binding; score 280
GPR61 (G protein-coupled receptor 61): listed by MetaLinksDB; metabolite binding; score 280
GPR62 (G protein-coupled receptor 62): listed by MetaLinksDB; metabolite binding; score 280
GPR63 (Probable G protein-coupled receptor 63): listed by MetaLinksDB; metabolite binding; score 280
GPR65 (G protein-coupled receptor 65): listed by MetaLinksDB; metabolite binding; score 280
GPR78 (G protein-coupled receptor 78): listed by MetaLinksDB; metabolite binding; score 280
GPR83 (G protein-coupled receptor 83): listed by MetaLinksDB; metabolite binding; score 280
GPR84 (G protein-coupled receptor 84): listed by MetaLinksDB; metabolite binding; score 280
GPR85 (Probable G protein-coupled receptor 85): listed by MetaLinksDB; metabolite binding; score 280
GPR88 (G protein-coupled receptor 88): listed by MetaLinksDB; metabolite binding; score 280
GRPR (Gastrin-releasing peptide receptor): listed by MetaLinksDB; metabolite binding; score 280
HCRTR1 (Orexin/Hypocretin receptor type 1): listed by MetaLinksDB; metabolite binding; score 280
HCRTR2 (Orexin receptor type 2): listed by MetaLinksDB; metabolite binding; score 280
HRH1 (Histamine H1 receptor): listed by MetaLinksDB; metabolite pred_bind; score 984; metabolite binding; metabolite inhibition
HRH2 (Histamine H2 receptor): listed by MetaLinksDB; metabolite binding; score 280
HRH3 (Histamine H3 receptor): listed by MetaLinksDB; metabolite binding; score 359
HRH4 (Histamine H4 receptor): listed by MetaLinksDB; metabolite binding; score 344
HTR1A (5-hydroxytryptamine receptor 1A): listed by MetaLinksDB; metabolite binding; score 960
HTR1B (5-hydroxytryptamine receptor 1B): listed by MetaLinksDB; metabolite binding; score 399
HTR1E (5-hydroxytryptamine receptor 1E): listed by MetaLinksDB; metabolite binding; score 280
HTR1F (5-hydroxytryptamine receptor 1F): listed by MetaLinksDB; metabolite binding; score 350
HTR2B (5-hydroxytryptamine receptor 2B): listed by MetaLinksDB; metabolite binding; score 604
HTR2C (5-hydroxytryptamine receptor 2C): listed by MetaLinksDB; metabolite binding; score 937
HTR4 (5-hydroxytryptamine receptor 4): listed by MetaLinksDB; metabolite binding; score 348
HTR5A (5-hydroxytryptamine receptor 5A): listed by MetaLinksDB; metabolite binding; score 336
HTR6 (5-hydroxytryptamine receptor 6): listed by MetaLinksDB; metabolite binding; score 346
HTR7 (5-hydroxytryptamine receptor 7): listed by MetaLinksDB; metabolite binding; score 917; metabolite inhibition
KCNH2 (Voltage-gated inwardly rectifying potassium channel KCNH2): listed by MetaLinksDB; metabolite inhibition; score 955; metabolite activation
KISS1R (KiSS-1 receptor): listed by MetaLinksDB; metabolite binding; score 280
LPAR1 (Lysophosphatidic acid receptor 1): listed by MetaLinksDB; metabolite binding; score 280
LPAR2 (Lysophosphatidic acid receptor 2): listed by MetaLinksDB; metabolite binding; score 280
LPAR3 (Lysophosphatidic acid receptor 3): listed by MetaLinksDB; metabolite binding; score 280
LTB4R (Leukotriene B4 receptor 1): listed by MetaLinksDB; metabolite binding; score 280
LTB4R2 (Leukotriene B4 receptor 2): listed by MetaLinksDB; metabolite binding; score 280
MC1R (Melanocyte-stimulating hormone receptor): listed by MetaLinksDB; metabolite binding; score 280
MC2R (Adrenocorticotropic hormone receptor): listed by MetaLinksDB; metabolite binding; score 280
MC3R (Melanocortin receptor 3): listed by MetaLinksDB; metabolite binding; score 280
MC4R (Melanocortin receptor 4): listed by MetaLinksDB; metabolite binding; score 280
MC5R (Melanocortin receptor 5): listed by MetaLinksDB; metabolite binding; score 280
MCHR1 (Melanin-concentrating hormone receptor 1): listed by MetaLinksDB; metabolite binding; score 280
MCHR2 (Melanin-concentrating hormone receptor 2): listed by MetaLinksDB; metabolite binding; score 280
MLNR (Motilin receptor): listed by MetaLinksDB; metabolite binding; score 280
NMBR (Neuromedin-B receptor): listed by MetaLinksDB; metabolite binding; score 280
NMUR1 (Neuromedin-U receptor 1): listed by MetaLinksDB; metabolite binding; score 280
NMUR2 (Neuromedin-U receptor 2): listed by MetaLinksDB; metabolite binding; score 280
NPBWR2 (Neuropeptides B/W receptor type 2): listed by MetaLinksDB; metabolite binding; score 280
NPFFR1 (Neuropeptide FF receptor 1): listed by MetaLinksDB; metabolite binding; score 280
NPFFR2 (Neuropeptide FF receptor 2): listed by MetaLinksDB; metabolite binding; score 280
NPSR1 (Neuropeptide S receptor): listed by MetaLinksDB; metabolite binding; score 355
NPY1R (Neuropeptide Y receptor type 1): listed by MetaLinksDB; metabolite binding; score 280
NPY2R (Neuropeptide Y receptor type 2): listed by MetaLinksDB; metabolite binding; score 280
NPY4R (Neuropeptide Y receptor type 4): listed by MetaLinksDB; metabolite binding; score 280
NPY5R (Neuropeptide Y receptor type 5): listed by MetaLinksDB; metabolite binding; score 280
NTSR1 (Neurotensin receptor type 1): listed by MetaLinksDB; metabolite binding; score 280
NTSR2 (Neurotensin receptor type 2): listed by MetaLinksDB; metabolite binding; score 280
OPN1LW (Long-wave-sensitive opsin 1): listed by MetaLinksDB; metabolite binding; score 280
OPN1SW (Short-wave-sensitive opsin 1): listed by MetaLinksDB; metabolite binding; score 280
OPN3 (Opsin-3): listed by MetaLinksDB; metabolite binding; score 280
OPN4 (Melanopsin): listed by MetaLinksDB; metabolite binding; score 280
OPN5 (Opsin-5): listed by MetaLinksDB; metabolite binding; score 280
OPRD1 (Delta-type opioid receptor): listed by MetaLinksDB; metabolite binding; score 280
OPRK1 (Kappa-type opioid receptor): listed by MetaLinksDB; metabolite binding; score 391
OPRL1 (Nociceptin receptor): listed by MetaLinksDB; metabolite binding; score 280
OPRM1 (Mu-type opioid receptor): listed by MetaLinksDB; metabolite binding; score 388
OXTR (Oxytocin receptor): listed by MetaLinksDB; metabolite binding; score 280
PRLHR (Prolactin-releasing peptide receptor): listed by MetaLinksDB; metabolite binding; score 280
PROKR1 (Prokineticin receptor 1): listed by MetaLinksDB; metabolite binding; score 280
PROKR2 (Prokineticin receptor 2): listed by MetaLinksDB; metabolite binding; score 280
PTGDR (Prostaglandin D2 receptor): listed by MetaLinksDB; metabolite binding; score 280
PTGER1 (Prostaglandin E2 receptor EP1 subtype): listed by MetaLinksDB; metabolite binding; score 280
PTGER2 (Prostaglandin E2 receptor EP2 subtype): listed by MetaLinksDB; metabolite binding; score 280
PTGER3 (Prostaglandin E2 receptor EP3 subtype): listed by MetaLinksDB; metabolite binding; score 280
PTGER4 (Prostaglandin E2 receptor EP4 subtype): listed by MetaLinksDB; metabolite binding; score 280
PTGFR (Prostaglandin F2-alpha receptor): listed by MetaLinksDB; metabolite binding; score 280
PTGIR (Prostacyclin receptor): listed by MetaLinksDB; metabolite binding; score 280
QRFPR (Pyroglutamylated RF-amide peptide receptor): listed by MetaLinksDB; metabolite binding; score 280
RHO (Rhodopsin): listed by MetaLinksDB; metabolite binding; score 280
RXFP3 (Relaxin-3 receptor 1): listed by MetaLinksDB; metabolite binding; score 280
RXFP4 (Relaxin-3 receptor 2): listed by MetaLinksDB; metabolite binding; score 280
SLC6A2 (Sodium-dependent noradrenaline transporter): listed by MetaLinksDB; metabolite inhibition; score 999
SLC6A3 (Sodium-dependent dopamine transporter): listed by MetaLinksDB; metabolite inhibition; score 994
SLC6A4 (Sodium-dependent serotonin transporter): listed by MetaLinksDB; metabolite inhibition; score 991
SSTR1 (Somatostatin receptor type 1): listed by MetaLinksDB; metabolite binding; score 280
SSTR2 (Somatostatin receptor type 2): listed by MetaLinksDB; metabolite binding; score 280
SSTR4 (Somatostatin receptor type 4): listed by MetaLinksDB; metabolite binding; score 280
SSTR5 (Somatostatin receptor type 5): listed by MetaLinksDB; metabolite binding; score 280
TAAR1 (Trace amine-associated receptor 1): listed by MetaLinksDB; metabolite binding; score 479
TAAR2 (Trace amine-associated receptor 2): listed by MetaLinksDB; metabolite binding; score 280
TAAR5 (Trace amine-associated receptor 5): listed by MetaLinksDB; metabolite binding; score 280
TAAR6 (Trace amine-associated receptor 6): listed by MetaLinksDB; metabolite binding; score 280
TAAR8 (Trace amine-associated receptor 8): listed by MetaLinksDB; metabolite binding; score 280
TBXA2R (Thromboxane A2 receptor): listed by MetaLinksDB; metabolite binding; score 280
TRHR (Thyrotropin-releasing hormone receptor): listed by MetaLinksDB; metabolite binding; score 280
UTS2R (Urotensin-2 receptor): listed by MetaLinksDB; metabolite binding; score 280

Ligand: Desipramine